Molecular networks generated by Ingenuity Pathway Analysis using the top selected genes discriminating chronic kidney disease (CKD) from hemodialysis (HD) patients
A specific immune transcriptomic profile discriminates chronic kidney disease patients in predialysis from hemodialyzed patients. Gianluigi Zaza, et al. BMC Med Genomics. 2013;6:17-17. PMC3655909, F2

Molecular networks generated by Ingenuity Pathway Analysis using the top selected genes discriminating chronic kidney disease (CKD) from hemodialysis (HD) patients. Network, algorithmically generated based on the functional and biological connectivity among genes, was graphically represented as nodes (genes) and edges (the biological relationship between genes). Shaded nodes represented genes identified by our microarray analysis and others (empty nodes) were those that IPA automatically included because biologically linked to our genes based on evidence in the literature. Meaning of node shapes and edges are indicated. Red and green shaded genes were those used for validation by classical biomolecular techniques.
